KLF5 (Homo sapiens): relations recorded in Comparative Toxicogenomics Database
Gene-to-gene relations here were derived automatically, often by joining two papers through a shared chemical. They need not mean that one gene acts on the other.

KLF5 changes the state of CASP3 [PMID 32173973]; MAPK8 [PMID 32173973].
KLF5 controls expression of CXCL8 [PMID 30639269]; CYP1A1; IL6 [PMID 30639269]; ILK [PMID 21297082]; MMP2 [PMID 30639269]; MMP9 [PMID 30639269]; NFKBIA [PMID 30639269]; PDGFA; RELA [PMID 30639269]; TNF [PMID 30639269].
KLF5 has its expression controlled by CCL5; CXCL8; MCL1 [PMID 32802178]; MIR145 [PMID 30639269]; NOG [PMID 27188386]; NR1I2 [PMID 21127053]; TGFB1; TP53 [PMID 15016801].
KLF5 is affected by (+)-catechin [PMID 24763279]; 17beta-estradiol [PMID 19167446, 20876846]; 17beta-hydroxy-5alpha-androstan-3-one [PMID 29581250]; 2,3,7,8-tetrachlorodibenzodioxine [PMID 12377990, 18691609, 20558275, 21570461, 22298810, 23152189 and 2 more]; 2-(2-amino-3-methoxyphenyl)chromen-4-one [PMID 21297082]; 5-aza-2'-deoxycytidine [PMID 20678512]; 5-fluorouracil; Arsenic [PMID 32802178]; Arsenic Trioxide [PMID 15761015, 20458559]; Copper [PMID 19747488]; N(alpha)-methyl-L-tryptophan [PMID 31054353]; Resveratrol [PMID 26667767]; S-(1,2-dichlorovinyl)-L-cysteine [PMID 35811015]; SB 203580 [PMID 21712382]; Silver [PMID 26014281]; acrolein [PMID 32699268]; acrylamide [PMID 32763439]; aflatoxin B1 [PMID 20106945, 22100608, 23630614]; all-trans-retinoic acid [PMID 21934132]; alpha-pinene [PMID 32699268]; antimonite [PMID 32076005]; antimycin A [PMID 33512557]; arachidonic acid [PMID 16704987]; aristolochic acid A [PMID 33212167]; arsenite(3-) [PMID 32076005].
KLF5 is affected by azathioprine [PMID 22623647]; belinostat [PMID 26272509, 27188386]; benzo[a]pyrene [PMID 20064835, 20106945, 20713471, 22316170, 32234424, 32717239 and 1 more]; benzo[a]pyrene diol epoxide I [PMID 19150397]; bis(2-ethylhexyl) phthalate [PMID 31163220]; bisphenol A [PMID 20678512, 27685785]; cadmium dichloride [PMID 26472689]; calcitriol [PMID 21592394, 26485663]; copper(II) sulfate [PMID 18579281, 19549813]; cyclosporin A [PMID 20106945, 21865292, 25562108, 27989131]; dorsomorphin [PMID 27188386]; doxorubicin [PMID 28940058, 29803840, 32173973]; etoposide [PMID 29397400]; geraniol [PMID 27683099]; hydrogen peroxide [PMID 20044591]; kojic acid [PMID 16595896]; leflunomide [PMID 28988120]; lipopolysaccharide [PMID 26667767, 35811015]; mercury dibromide [PMID 26272509, 27188386]; methylisothiazolinone [PMID 31629900]; methylmercury chloride [PMID 28001369, 34328791]; naphthoquinone [PMID 23811387]; ozone [PMID 32699268]; p-chloromercuribenzoic acid [PMID 26272509, 27188386]; panobinostat [PMID 26272509, 27188386].
KLF5 is affected by paracetamol [PMID 21420995, 25458485, 29067470, 33387578]; perfluorooctanoic acid [PMID 25868421, 27589886, 31896193]; phenylmercury acetate [PMID 26272509, 27188386]; progesterone [PMID 18037150, 18070364, 31896193]; quercetin [PMID 21632981]; rifampicin [PMID 21127053]; rigosertib [PMID 22351695]; rotenone [PMID 29955902]; sodium arsenite [PMID 12760830]; sulindac [PMID 11906190]; sunitinib [PMID 31533062]; tamibarotene [PMID 16224062]; tebufenpyrad [PMID 33512557]; testosterone [PMID 21592394, 33359661]; triacsin C [PMID 16704987]; trichostatin A [PMID 20678512, 24935251, 26272509, 27188386]; tunicamycin [PMID 33545341]; urethane [PMID 28818685]; valproic acid [PMID 21427059, 23179753, 24383497, 24935251, 26272509, 27188386 and 2 more]; volatile organic compound [PMID 32699268].
KLF5 is in a complex with PDGFA; RARA; RXRA.